# Glycerophosphocholines

SwissLipids class SLM:000001188.
Abbreviation: GPC
Parent class: Glycerophospholipids
Formula: C8H18NO6PR2
SMILES: C[N+](C)(C)CCOP([O-])(=O)OCC(CO[*])O[*]
ChEBI: CHEBI:36313
Subclasses: Monoacylglycero-3-phosphocholine; Monoalkylglycero-3-phosphocholine; 1,2-diacylglycero-3-phosphocholine; Monoalkylmonoacylglycero-3-phosphocholine